hydroxyflutamide
Mus musculus, Comparative Toxicogenomics Database, MeSH C014290

Interactions in context:
- hydroxyflutamide binds to and results in decreased activity of AR protein (PMID 15056816)
- hydroxyflutamide inhibits the reaction [Dihydrotestosterone results in decreased expression of AR mRNA] (PMID 15056816)
- hydroxyflutamide binds to and results in increased activity of PPARG protein (PMID 33049310)
- hydroxyflutamide inhibits the reaction [Dihydrotestosterone results in increased expression of SRD5A2 mRNA] (PMID 15056816)
